Organism: Homo sapiens

Regulation collected from pathway and interaction resources:
FOXP3 (Forkhead box protein P3) regulates transcription of [this gene product] [HTRIdb; PMID 20554955]
Binding partners, no direction known: APP [HINT, InnateDB; PMID 21244100, 21832049]

Intercellular roles and location: intracellular

Target: ZNF740
Identifier: Q8NDX6
Protein name: Zinc finger protein 740